N-(2,3-dichloro-4-hydroxyphenyl)-1-methylcyclohexanecarboxamide
Tubifex tubifex, Comparative Toxicogenomics Database, MeSH C451426

N-(2,3-dichloro-4-hydroxyphenyl)-1-methylcyclohexanecarboxamide results in increased activity of protein:
- CAT, GSR (PMID 15701394)
